Transcription factor: SCAND1 (SCAN domain containing 1)
Species: Homo sapiens
Database: OmniPath curated transcription factor targets

Targets, with the resources that list them (1):
- ZNF202 (zinc finger protein 202): TRRUST; PMID 12444922
